Pathway: anthocyanin biosynthesis
Organism: Ipomoea purpurea (Common morning glory) (Pharbitis purpurea)

Class: Pigment biosynthesis

Member: Anthocyanidin 3-O-glucoside 2''-O-glucosyltransferase, gene 3GGT, UniProt Q53UH5, EC 2.4.1.297
  an anthocyanidin 3-O-beta-D-glucoside + UDP-alpha-D-glucose = an anthocyanidin 3-O-sophoroside + UDP + 2 H(+) [RHEA:35419]
  Function: Glycosyltransferase that mediates the glucosylation of anthocyanidin 3-O-glucosides to yield anthocyanidin 3-O-sophorosides. 3-O-sophoroside derivatives are required for the color of flowers.
